Data on one enzyme class from the literature (BRENDA)
Reaction: S-adenosyl-L-methionine + myo-inositol = S-adenosyl-L-homocysteine + 1D-1-O-methyl-myo-inositol
Natural substrates and products in Pisum sativum: S-adenosyl-L-methionine + myo-inositol -> S-adenosyl-L-homocysteine + D-bornesitol (biosynthesis of cyclitols) [Wagner 1969]
Substrates and products in Pisum sativum: D-bornesitol + S-adenosyl-L-methionine -> 1,3-di-O-methyl-myo-inositol + S-adenosyl-L-homocysteine (low reaction rate) [Wagner 1969]; D-chiro-inositol + S-adenosyl-L-methionine -> quebrachitol + S-adenosyl-L-homocysteine [Wagner 1969]; L-bornesitol + S-adenosyl-L-methionine -> 1,3-di-O-methyl-myo-inositol + S-adenosyl-L-homocysteine (low reaction rate) [Wagner 1969]; L-chiro-inositol + S-adenosyl-L-methionine -> quebrachitol + pinitol + S-adenosyl-L-homocysteine [Wagner 1969]; S-adenosyl-L-methionine + myo-inositol -> S-adenosyl-L-homocysteine + D-bornesitol [Wagner 1969, Koller 1976]; scyllo-inositol + S-adenosyl-L-methionine -> ? (low reaction rate) [Wagner 1969]
Inhibitors (-) in Pisum sativum: iodoacetamide [Wagner 1969]; N-ethylmaleimide [Wagner 1969]; p-chloromercuribenzoate [Wagner 1969]
KM in Pisum sativum: 2.3 mM for myo-inositol [Wagner 1969]; 3.2 mM for S-adenosyl-L-methionine [Wagner 1969]; 2.5 mM for S-adenosyl-L-methionine [Koller 1976]; 2.9 mM for myo-inositol [Koller 1976]
Specific activity in Pisum sativum: 0.0078 µmol/min/mg (kat/g) [Koller 1976]
Source tissue in Pisum sativum: seedling [Wagner 1969]
Subunits in Pisum sativum: monomer (1 * 42000, SDS-PAGE) [Koller 1976]
Molecular weight in Pisum sativum: 30000 Da (gel filtration) [Wagner 1969]; 42000 Da (gel filtration, PAGE) [Koller 1976]
pH optimum in Pisum sativum: 7 [Wagner 1969, Koller 1976]
pH range in Pisum sativum: 6.7-7.6 (about 50% of activity maximum at pH 6.7 and 7.6) [Wagner 1969]
Thermal stability in Pisum sativum: 3 °C (24 h, 40% loss of activity) [Wagner 1969]
Stability in Pisum sativum: glutathione stabilizes slightly [Wagner 1969]
Purification in Pisum sativum: partial [Wagner 1969]
Function in Mesembryanthemum crystallinum: physiological function (transgenic tobacco plants co-expressing INO1 and IMT1 gene either in cytosol or in chloroplasts accumulate higher amount of total inositol (free and methyl inositol) compared to nontransgenic plants. These plants are more competent in terms of growth potential and photosynthetic activity and are less prone to oxidative stress under salt stress) [Patra 2010]
Source tissue in Mesembryanthemum crystallinum: leaf [Vernon 1992]; leaf axil [Vernon 1992]
Cloning in Mesembryanthemum crystallinum: expressed in Nicotiana tabacum [Patra 2010]

Enzyme: EC 2.1.1.40: inositol 1-methyltransferase.
Class: Transferases > Transferring one-carbon groups > Methyltransferases
Synonyms: IMTI, inositol 3-O-methyltransferase, inositol D-1-methyltransferase, inositol methyl transferase, methyltransferase, inositol, D-1-, myo-inositol 3-O-methyltransferase, S-adenosyl-L-methionine:1D-myo-inositol 3-O-methyltransferase, S-adenosylmethionine:myo-inositol 3-methyltransferase, S-adenosylmethionine:myo-inositol 3-O-methyltransferase
KEGG pathways: Inositol phosphate metabolism
MetaCyc pathways: quebrachitol biosynthesis
Protein in Pisum sativum: pea [Wagner 1969, Koller 1976]
Protein in Mesembryanthemum crystallinum: studied in [Vernon 1992, Patra 2010]
Names used in Mesembryanthemum crystallinum: IMTI [Patra 2010]; inositol methyl transferase [Patra 2010]

References:
[Wagner 1969] Wagner, I.; Hofmann, H.; Hoffmann-Ostenhof, O. Biosynthesis of cyclitols. 23. A soluble enzyme from pea seedlings methylating myo-inositol to D-bornesitol (1969), Hoppe-Seyler's Z. Physiol. Chem., 350, 1460-1464.
[Koller 1976] Koller, F.; Hoffmann-Ostenhof, O. Studies on the biosynthesis of cyclitols, XXXIV[l] Purification of myo-inositol 3-methyltransferase from Pisum sativum and of myo-inositol 1-methyltransferase from Vinca minor to homogeneity by affinity chromatography (1976), Hoppe-Seyler's Z. Physiol. Chem., 357, 1465-1468.
[Vernon 1992] Vernon, D.M.; Bohnert, H.J. Increased expression of a myo-inositol methyl transferase in Mesembryanthemum crystallinum is part of a stress response distinct from Crassulacean acid metabolism induction (1992), Plant Physiol., 99, 1695-1698.
[Patra 2010] Patra, B.; Ray, S.; Richter, A.; Majumder, A.L. Enhanced salt tolerance of transgenic tobacco plants by co-expression of PcINO1 and McIMT1 is accompanied by increased level of myo-inositol and methylated inositol (2010), Protoplasma, 245, 143-152.